SO3393 regulon
Shewanella baltica OS155, RegPrecise 3

Biological process: Drug resistance
Regulator family: TetR
Regulator locus tag: Sbal_1248
Regulog: SO3393 - Shewanellaceae
Regulator type: Transcription factor
Regulation mode: repressor
Size: 2 genes in 2 operons
Method: comparative genomics reconstruction; positions are relative to the first gene's start codon

Regulated operons:
Operon SO3393
  Sites: TCTTGAATATGCATTCAAGA at -119 (score 7); ATTTGAACGATCATTCAAGT at -92 (score 5); TTTTGAATGTTCATTCAAAA at -68 (score 6)
  SO3393 (Sbal_1248): Transcriptional regulator, TetR family
Operon SO3392
  Sites: TTTTGAATGAACATTCAAAA at -85 (score 6); ACTTGAATGATCGTTCAAAT at -61 (score 5); TCTTGAATGCATATTCAAGA at -34 (score 7)
  SO3392 (Sbal_1249): NADH-dependent flavin oxidoreductase, Oye family
